Pathway: D-alanine biosynthesis
Organism: Shewanella oneidensis (strain ATCC 700550 / JCM 31522 / CIP 106686 / LMG 19005 / NCIMB 14063 / MR-1)

Class: Amino-acid biosynthesis

Sub-pathway: D-alanine from L-alanine
Step 1 of 1: Alanine racemase, gene alr (SO_3916), UniProt Q8EAI6, EC 5.1.1.1
  L-alanine = D-alanine [RHEA:20249]
  Cofactors: pyridoxal 5'-phosphate
  Evidence for the pathway: by sequence model
